Pathway figure: Signals and molecules of pathological phagocytosis between microglia and target cell
Paper: Central nervous system diseases related to pathological microglial phagocytosis. Ke Wang, et al. CNS Neurosci Ther. 2021 May;27(5):528-539. PMC8025646, F1
Possible Homo sapiens genes, matched automatically to the figure's text: C3, MERTK, TREM2, SIRPA, GAS6, CD47, HLA-DRB1

Caption: Signals and molecules of pathological phagocytosis between microglia and target cell. Left panel: (A) Pathological microglial phagocytosis of synapse. (B) Pathological microglial phagocytosis of myelin sheath. (C) Pathological microglial phagocytosis of neuronal cell body. (D) Pathological microglial phagocytosis of myelin debris. The abnormal activation of "eat‐me" and "don't eat‐me" signaling pathways exists in many CNS diseases. For example, Aβ causes C1q's activation and induces excessive microglial phagocytosis of synapses (pink a). In chronic cerebral ischemia, excessive microglial phagocytosis of myelin sheaths via C3/C3aR pathway (green b). Right panel: In CNS disease, microglia recognize the "eat‐me" and "don't eat‐me" signals exposed on the surface of target cells. "Eat‐me" signals can be divided into two categories: membrane anchoring signals (eg, TIM, PtdSer) and soluble bridging molecules (eg, CR3, C1q). "Don't eat‐me" signal mediates the inhibition of microglial phagocytosis, which is mainly composed of CD47‐SIRPα
